Type: synthetic organic

Targets:
1. A-Raf proto-oncogene, serine/threonine kinase [ARAF] (inhibitor, inhibition; pIC50 8.6; human)
2. B-Raf proto-oncogene, serine/threonine kinase [BRAF] (inhibitor, inhibition; pIC50 8.5; human)
3. Raf-1 proto-oncogene, serine/threonine kinase [RAF1] (inhibitor, inhibition; pIC50 8.0; human)
4. Raf-1 proto-oncogene, serine/threonine kinase [RAF1] (inhibitor, inhibition; pIC50 8.9; human)

Ligand: exarafenib